Organism: Escherichia coli K-12 MG1655
Location: Periplasm
General function: Involved in transporter activity
Specific function: Part of the ABC transporter complex thiBPQ involved in thiamine import

## Metabolites
Adenosine triphosphate; ADP; Hydrogen ion; Phosphate; Thiamine; Water

## Gene Ontology
Component: cell part; outer membrane-bounded periplasmic space; periplasmic space
Function: active transmembrane transporter activity; adenyl nucleotide binding; adenyl ribonucleotide binding; ATP binding; ATPase activity, coupled to transmembrane movement of substances; binding; nucleoside binding; P-P-bond-hydrolysis-driven transmembrane transporter activity; primary active transmembrane transporter activity; purine nucleoside binding; transmembrane transporter activity; transporter activity
Process: establishment of localization; transport

## References
PMID 9278503, PMID 16738553, PMID 9535878, PMID 1630901

Protein: Thiamine-binding periplasmic protein (thiB, b0068, UniProt P31550)